Organism: Enterobacter sp. (strain 638)

Sub-pathway: D-glyceraldehyde 3-phosphate and acetaldehyde from 2-deoxy-alpha-D-ribose 1-phosphate
Step 1 of 2: Phosphopentomutase, gene deoB (Ent638_0543), UniProt A4W6A0, EC 5.4.2.7
  2-deoxy-alpha-D-ribose 1-phosphate = 2-deoxy-D-ribose 5-phosphate [RHEA:27658]
  alpha-D-ribose 1-phosphate = D-ribose 5-phosphate [RHEA:18793]
  Cofactors: Mn(2+)
  Location: Cytoplasm
  Function: Isomerase that catalyzes the conversion of deoxy-ribose 1-phosphate (dRib-1-P) and ribose 1-phosphate (Rib-1-P) to deoxy-ribose 5-phosphate (dRib-5-P) and ribose 5-phosphate (Rib-5-P), respectively.
  Evidence for the pathway: by sequence model
Step 2 of 2: Deoxyribose-phosphate aldolase, gene deoC (Ent638_0541), UniProt A4W698, EC 4.1.2.4
  2-deoxy-D-ribose 5-phosphate = D-glyceraldehyde 3-phosphate + acetaldehyde [RHEA:12821]
  Location: Cytoplasm
  Evidence for the pathway: by sequence model

Pathway: 2-deoxy-D-ribose 1-phosphate degradation (carbohydrate degradation) in Enterobacter sp. (strain 638).
